MNXR104154: De-Fuc form of PA6 exchange

Reaction: De-Fuc form of PA6 (MNXM7256) [side 1] = De-Fuc form of PA6 (MNXM7256) [side 2]
Mass and charge balanced. Transport between compartments.
Compounds:
- De-Fuc form of PA6 (MNXM7256; biggM:s2l2n2m2masn)

The same reaction in each source database:
- BiGG EX_s2l2n2m2masn_e (De-Fuc form of PA6 exchange): De-Fuc form of PA6 [model boundary] = De-Fuc form of PA6 [extracellular]
- BiGG S2L2N2M2MASNtly (S2l2n2m2masn transport, extracellular to lysosome): De-Fuc form of PA6 [lysosome] = De-Fuc form of PA6 [extracellular]
